Heme O biosynthesis in Sinorhizobium medicae (strain WSM419) (Ensifer medicae)

Class: Porphyrin-containing compound metabolism

Sub-pathway: heme O from protoheme
Step 1 of 1: Protoheme IX farnesyltransferase, gene ctaB (Smed_0520), UniProt A6U6U6, EC 2.5.1.141
  heme b + (2E,6E)-farnesyl diphosphate + H2O = Fe(II)-heme o + diphosphate [RHEA:28070]
  Location: Cell inner membrane; Multi-pass membrane protein
  Evidence for the pathway: by sequence model
